(L-firefly luciferyl)adenylate (cpd31760) in ModelSEED biochemistry

formula C21H19N7O9PS2, charge -1, mass 608.516; SMILES Nc1ncnc2c1ncn2[C@@H]1O[C@H](COP(=O)([O-])OC(=O)[C@@H]2CSC(c3nc4ccc(O)cc4s3)=N2)[C@@H](O)[C@H]1O; InChIKey DVLIEEOCYVGZDS-GAWQNOGWSA-M

MetaCyc CPD-20208

Consumed in:
- PPi + (L-firefly luciferyl)adenylate => ATP + H+ + (4R)-2-(6-hydroxy-1,3-benzothiazol-2-yl)-4,5-dihydro-1,3-thiazole-4-carboxylate (rxn41612)
- CoA + (L-firefly luciferyl)adenylate => AMP + H+ + L-firefly luciferyl-CoA (rxn42909)